1H-phenalen-1-one, 2,6-dihydroxy-9-phenyl- (cpd23291) in ModelSEED biochemistry

formula C19H12O3, charge 0, mass 288.0; SMILES O=C1Cc2ccc(O)c3ccc(-c4ccccc4)c(c23)C1=O; InChIKey GMUVPXJLOAAQNU-UHFFFAOYSA-N

Synonyms: 2,6-dihydroxy-9-phenyl-1H-phenalen-1-one; 5,6-dihydroxy-7-phenylphenalen-1-one; lachnanthocarpone; phenylphenalenon

MetaCyc CPD-12203

Formed in:
- 1-phenyl-7-(3,4-dihydroxyphenyl)-hepta-1,3-dien-5-one <=> 6 H+ + 1H-phenalen-1-one, 2,6-dihydroxy-9-phenyl- (rxn21574)
- 2-hydroxy-9-phenyl-phenalen-1-one => 1H-phenalen-1-one, 2,6-dihydroxy-9-phenyl- (rxn21575)